# Tetraspanins
Organism: Homo sapiens
Source: HPMR, mainclass

Members (34):
ADGRE5, CD151, CD37, CD53, CD63, CD81, CD82, PRPH, PRPH2, ROM1, TM4SF1, TM4SF4, TM4SF5, TSPAN1, TSPAN10, TSPAN12, TSPAN13, TSPAN14, TSPAN15, TSPAN16, TSPAN17, TSPAN18, TSPAN19, TSPAN2, TSPAN31, TSPAN32, TSPAN4, TSPAN5, TSPAN6, TSPAN7, TSPAN8, TSPAN9, UPK1A, UPK1B